Traditional Chinese medicine in osteoporosis: from pathogenesis to potential activity
Traditional Chinese medicine in osteoporosis: from pathogenesis to potential activity. Gang Cao, et al. Front Pharmacol. 2024;15:1370900. PMC11019011, F5

Role of the MAPK signaling pathway in osteoporosis. Advanced glycation end products, AGEs; runt-related transcription factor 2, Runx2; SAPK/Erk kinase 1, SEK1; Jun N-terminal kinase, JNK; mitogen-activated protein kinase kinase, MEK; mitogen-activated protein kinase kinase kinase, MEKK1; extracellular signal-regulated kinases, ERK; transforming growth factor-β-activated kinase 1, TAK1; MAP kinase kinase-3, MKK3; C-terminal telopeptide of type I collagen, CTX1; tartrate-resistant acid phosphatase isoform 5b, TRAP5b; dickkopf-1, Dkk1; anti-human t-lymphocyte globulin 1, ATG1; nuclear factor of activated T-cells 1, NFATC1; and interleukin, IL.

Automatic matches of the figure's words to Homo sapiens gene names (unchecked): RUNX2, IL6, NFATC1, IL18, DKK1
